Model for the Salpiglossis acylsugar biosynthetic pathway
Evolutionary routes to biochemical innovation revealed by integrative analysis of a plant-defense related specialized metabolic pathway. Gaurav D Moghe, et al. eLife. 2017;6:e28468. PMC5595436, F5

The question marks indicate unidentified enzymes. The blue colored acyl chains are positioned on the sucrose molecule based on results of positive mode fragmentation characteristics, co-elution assays, and comparisons with purified acylsugars. Main activities are shown in solid arrows and potential alternate activities - where acylation positions and enzymatic activities are hypothesized based on in vitro and in vivo findings - are shown in dashed arrows. An asterisk (*) next to the acylsugar names indicates no NMR structure is available for the acylsugar in Salpiglossis or Petunia, and the acyl chain positions are postulated based on their fragmentation patterns in positive and/or negative mode, and on hypothesized enzyme activities as described in the main text.
